Reaction: Gums (MNXM163404) [side 1] = Gums (MNXM163404) [side 2]
Mass and charge balanced. Transport between compartments.
Compounds:
- Gums (MNXM163404; biggM:gum)

The same reaction in each source database:
- BiGG: Gums [model boundary] = Gums [extracellular]

Names: Exchange reaction for guar gums

Source identifiers: BiGG EX_gum_e
MetaNetX MNXR143003
